Mechanism Involved in Acute Liver Injury Induced by Intestinal Ischemia-Reperfusion
Mechanism Involved in Acute Liver Injury Induced by Intestinal Ischemia-Reperfusion. Binghui Jin, et al. Front Pharmacol. 2022;13:924695. PMC9185410, F3

HMGB1 signaling pathway.

Candidate Homo sapiens genes, from OCR of the figure and alias matching: MLKL, IL33, HMGB1
Candidate Mus musculus genes, from OCR of the figure and alias matching: Mlkl, Hmgb1, Tlr4
